Relations of Homo sapiens DDR1-DT in Comparative Toxicogenomics Database, through Pathway Commons

DDR1-DT is affected by amphotericin B [PMID 28534445].